Post-COVID neuroinflammation
Homo sapiens pathway, WikiPathways WP5485
Classified as: COVID-19; neutrophil; macrophage; signaling pathway; natural killer cell; monocyte

Post-COVID is the sequela disease of COVID-19, a SARS-CoV-2 infectious disease that is characterized by long-term persistent symptoms. To understand the underlying disease mechanisms of post-COVID and the role of persistent neuroinflammation herein, this pathway visualizes the direct and indirect route of SARS-CoV-2-mediated neuroinflammation, which may induce dysautonomia, a major post-COVID symptom. The direct and indirect route are subdivided in a neurological and hematological, and a neurological and humoral route, respectively.

Steps of the pathway (the order is not curated; it follows the arrows of the diagram):
1. Hematological route is linked to Trojan/indirect
2. BBB intact virus enters CNS in immune cell -> (TLR4, E protein, ssRNA, HMGB1)
3. (TLR4, E protein, ssRNA, HMGB1) -> (DAMPs) Damage-associated molecular patterns
4. disrupted BBB virus enters CNS -> (IL8 (CXCL8), IL6, [p38 MAPK])
5. Medulla oblongata of the brainstem -> (FURIN, ACE2, TMPRSS2)
6. Olfactory bulb (CNS) -> (FURIN, ACE2, TMPRSS2)
7. SARS-CoV-2 -> (IL8 (CXCL8), TLR4, IL6, E protein, ssRNA, FURIN, ACE2, TMPRSS2, HMGB1, [p38 MAPK])
8. MAPK1 -> [MAPK pathway]
9. Periphirally released pro-inflammatory cytokines -> STEP 1 (recognition): PRRs on innate immune cells recognize PAMPs and DAMPS of SARS-CoV-2
10. STEP 1 (recognition): PRRs on innate immune cells recognize PAMPs and DAMPS of SARS-CoV-2 -> (HMGB1, E protein, ssRNA, TLR4)
11. STEP 1 (recognition): PRRs on innate immune cells recognize PAMPs and DAMPS of SARS-CoV-2 -> STEP 2 (activation + signal transduction): Activation of signaling molecules
12. STEP 2 (activation + signal transduction): Activation of signaling molecules -> (MAPK1, INF2A (IFNA2), NF-κB inhibitor)
13. STEP 2 (activation + signal transduction): Activation of signaling molecules -> STEP 3 (cytokine production): Actual peripheral cytokine release induced by STEP 2 molecules released by immune cells
14. STEP 3 (cytokine production): Actual peripheral cytokine release induced by STEP 2 molecules released by immune cells -> Potential STEP 4 (cytokine storm): The immune response may be too strong, resulting in excess cytokine production and release, resulting in a cytokine storm
15. STEP 3 (cytokine production): Actual peripheral cytokine release induced by STEP 2 molecules released by immune cells -> (IL18, TLR3, substance P(3+), IL4, IFNG, IL2, IL10, TLR8, TNF, [p38 MAPK], GFAP, IL12A, TLR7, CCL11, IL1B, IL6, IL1A, CXCL8)
16. Potential STEP 4 (cytokine storm): The immune response may be too strong, resulting in excess cytokine production and release, resulting in a cytokine storm -> substance P(3+)

Gene products (25): MAPK1, IL18, IFNA2, TLR3, CXCL8, TLR4, IL4, IFNG, IL2, HMGB1, IL10, TLR8, TNF, IL6, GFAP, E, IL12A, TLR7, CCL11, ssRNA, FURIN, ACE2, TMPRSS2, IL1B, IL1A

Small molecules: substance P(3+), NF-κB inhibitor

Linked pathways: MAPK pathway; p38 MAPK
Diagram labels: Direct route; Indirect route
Literature for components:
- MAPK1: PMID 38037103
- IL18: PMID 36947108
- INF2A (IFNA2): PMID 38037103
- TLR3: PMID 36947108
- substance P(3+): PMID 37327802
- NF-κB inhibitor: PMID 38037103
- IL4: PMID 37894116
- IFNG: PMID 38590789, 38337760
- IL2: PMID 38131885
- HMGB1: PMID 36189286
- IL10: PMID 36947108, 37388279
- TLR8: PMID 36947108
- TNF: PMID 38037103, 34400495, 37388279
- [p38 MAPK]: PMID 36947108
- GFAP: PMID 36947108
- IL12A: PMID 38590789
- TLR7: PMID 36947108.
- CCL11: PMID 36947108
- FURIN: PMID 38337760
- ACE2: PMID 38337760
- TMPRSS2: PMID 38337760
- IL1B: PMID 38037103, 35955708, 37388279
- IL6: PMID 38037103, 35955708, 34400495, 38131885, 37388279
- IL1A: PMID 38037103
- CXCL8: PMID 36189286, 36947108.
- ssRNA: PMID 34770863
- TLR4: PMID 37163427
References:
- Nassar A et al. (2021) A Review of Human Coronaviruses' Receptors: The Host-Cell Targets for the Crown Bearing Viruses. Molecules. PMID 34770863
- Liu J et al. (2023) Reactive oxygen species (ROS) scavenging biomaterials for anti-inflammatory diseases: from mechanism to therapy. J Hematol Oncol. PMID 38037103
- Meade E et al. (2022) The Role of Neuro-Immune Interaction in Chronic Pain Conditions; Functional Somatic Syndrome, Neurogenic Inflammation, and Peripheral Neuropathy. Int J Mol Sci. PMID 35955708
- Kikinis Z et al. (2024) Investigating the structural network underlying brain-immune interactions using combined histopathology and neuroimaging: a critical review for its relevance in acute and long COVID-19. Front Psychiatry. PMID 38590789
- Zadeh FH et al. (2023) Long COVID: Complications, Underlying Mechanisms, and Treatment Strategies. Arch Microbiol Immunol. PMID 37388279
- Low RN et al. (2023) A review of cytokine-based pathophysiology of Long COVID symptoms. Front Med (Lausanne). PMID 37064029
- Sherif ZA et al. (2023) Pathogenic mechanisms of post-acute sequelae of SARS-CoV-2 infection (PASC). Elife. PMID 36947108.
- Proal AD et al. (2021) Long COVID or Post-acute Sequelae of COVID-19 (PASC): An Overview of Biological Factors That May Contribute to Persistent Symptoms. Front Microbiol. PMID 34248921
- Sideratou CM et al. (2023) Persisting Shadows: Unraveling the Impact of Long COVID-19 on Respiratory, Cardiovascular, and Nervous Systems. Infect Dis Rep. PMID 38131885
- Leng A et al. (2023) Pathogenesis Underlying Neurological Manifestations of Long COVID Syndrome and Potential Therapeutics. Cells. PMID 36899952
- Lv Y et al. (2022) Bioinformatics and systems biology approach to identify the pathogenetic link of Long COVID and Myalgic Encephalomyelitis/Chronic Fatigue Syndrome. Front Immunol. PMID 36189286
- Zhou L et al. (2021) Expression of the SARS-CoV-2 Receptor ACE2 in Human Retina and Diabetes-Implications for Retinopathy. Invest Ophthalmol Vis Sci. PMID 34086044
- Janket SJ et al. (2023) Tachykinins and the potential causal factors for post-COVID-19 condition. Lancet Microbe. PMID 37327802
- Vallée A (2021) Dysautonomia and Implications for Anosmia in Long COVID-19 Disease. J Clin Med. PMID 34884216
- Ylikoski J et al. (2022) Prevention and Treatment of Life-Threatening COVID-19 May Be Possible with Oxygen Treatment. Life (Basel). PMID 35629421
- Tziolos NR et al. (2023) Long COVID-19 Pathophysiology: What Do We Know So Far? Microorganisms. PMID 37894116
- Liu J et al. (2023) Reactive oxygen species (ROS) scavenging biomaterials for anti-inflammatory diseases: from mechanism to therapy. J Hematol Oncol. PMID 38037103.
- Jammoul M et al. (2023) Investigating the possible mechanisms of autonomic dysfunction post-COVID-19. Auton Neurosci. PMID 36580747
- Negrut N et al. (2024) The Multisystem Impact of Long COVID: A Comprehensive Review. Diagnostics (Basel). PMID 38337760
- Wei ZD et al. (2023) Complications of COVID-19 on the Central Nervous System: Mechanisms and Potential Treatment for Easing Long COVID. Aging Dis. PMID 37163427
- Sherif ZA et al. (2023) Pathogenic mechanisms of post-acute sequelae of SARS-CoV-2 infection (PASC). Elife. PMID 36947108
- Paul BD et al. (2021) Redox imbalance links COVID-19 and myalgic encephalomyelitis/chronic fatigue syndrome. Proc Natl Acad Sci U S A. PMID 34400495
- Zhang J (2022) Investigating neurological symptoms of infectious diseases like COVID-19 leading to a deeper understanding of neurodegenerative disorders such as Parkinson's disease. Front Neurol. PMID 36570463